Organism: Homo sapiens
Category: Metabolic

Summary
Metabolites of Template6MB2 are predicted with biotransformer.

Proteins
Cytochrome P450 3A4 (CYP3A4, P08684)

Compounds and other labels in the diagram
Liver; Midodrine; Tocainide

References
PMID 35536252, PMID 11181494, PMID 3460094, PMID 3267210

Pathway: Tocainide Predicted Metabolism Pathway (SMP0174884, PW176567)